Curated chemical-gene interactions, Comparative Toxicogenomics Database (part 17 of 21)
Organism: Rattus norvegicus

- [[the compound results in increased abundance of Cadmium] which affects glutathione metabolic process] which results in decreased abundance of Glutathione, in Erythrocytes, Membranes (PMID 26089033)
- the compound results in increased glutathione metabolic process, in Cerebellum (PMID 30506660)
- the compound results in increased glutathione metabolic process, in Testis (PMID 30606898)
- the compound results in increased glutathione metabolic process, in Kidney Cortex (PMID 35122928)
- [the compound results in increased glutathione metabolic process] which results in decreased abundance of Glutathione, in Cerebellum (PMID 30506660)
- [the compound results in increased glutathione metabolic process] which results in decreased abundance of Glutathione, in Testis (PMID 30606898)
- [the compound results in increased glutathione metabolic process] which results in decreased abundance of Glutathione, in Kidney Cortex (PMID 35122928)
- dendropanoxide inhibits the reaction [[[the compound results in increased abundance of Cadmium] which affects glutathione metabolic process] which results in decreased abundance of Glutathione], in Liver (PMID 36718047)
- Docosahexaenoic Acids inhibits the reaction [[the compound affects glutathione metabolic process] which results in decreased abundance of Glutathione], in Hippocampus (PMID 34405727)
- galangin inhibits the reaction [[[the compound results in increased abundance of Cadmium] which affects glutathione metabolic process] which results in decreased abundance of Glutathione], in Kidney (PMID 35384154)
- gamma-glutamylcysteine inhibits the reaction [[[the compound results in increased abundance of Cadmium] which affects glutathione metabolic process] which results in decreased abundance of Glutathione], in PC12 Cells (PMID 34767868)
- Grape Seed Proanthocyanidins inhibits the reaction [[[the compound results in increased abundance of Cadmium] which affects glutathione metabolic process] which results in decreased abundance of Glutathione], in Plasma (PMID 26089033)
- Grape Seed Proanthocyanidins inhibits the reaction [[[the compound results in increased abundance of Cadmium] which affects glutathione metabolic process] which results in decreased abundance of Glutathione], in Erythrocytes, Membranes (PMID 26089033)
- [lead chloride co-treated with the compound co-treated with Mercuric Chloride co-treated with sodium arsenite] affects glutathione metabolic process, in Cerebral Cortex (PMID 36646412)
- [lead chloride co-treated with the compound co-treated with Mercuric Chloride co-treated with sodium arsenite] affects glutathione metabolic process, in Cerebellum (PMID 36646412)
- [[lead chloride co-treated with the compound co-treated with Mercuric Chloride co-treated with sodium arsenite] affects glutathione metabolic process] which results in decreased abundance of Glutathione, in Cerebral Cortex (PMID 36646412)
- [[lead chloride co-treated with the compound co-treated with Mercuric Chloride co-treated with sodium arsenite] affects glutathione metabolic process] which results in decreased abundance of Glutathione, in Cerebellum (PMID 36646412)
- protocatechuic acid inhibits the reaction [[the compound affects glutathione metabolic process] which results in decreased abundance of Glutathione], in Cerebral Cortex (PMID 32392679)
- resolvin D1 inhibits the reaction [[the compound affects glutathione metabolic process] which results in decreased abundance of Glutathione], in Hippocampus (PMID 34405727)
- Rutin inhibits the reaction [[the compound affects glutathione metabolic process] which results in decreased abundance of Glutathione], in Brain (PMID 30973085)
- Rutin inhibits the reaction [[the compound affects glutathione metabolic process] which results in increased abundance of Glutathione Disulfide], in Brain (PMID 30973085)
- Silymarin inhibits the reaction [[[the compound results in increased abundance of Cadmium] which affects glutathione metabolic process] which results in decreased abundance of Glutathione], in Liver (PMID 36718047)
- Sodium Selenite inhibits the reaction [[[lead chloride co-treated with the compound co-treated with Mercuric Chloride co-treated with sodium arsenite] affects glutathione metabolic process] which results in decreased abundance of Glutathione], in Cerebral Cortex (PMID 36646412)
- Sodium Selenite inhibits the reaction [[[lead chloride co-treated with the compound co-treated with Mercuric Chloride co-treated with sodium arsenite] affects glutathione metabolic process] which results in decreased abundance of Glutathione], in Cerebellum (PMID 36646412)
- [zinc chloride co-treated with Sodium Selenite] inhibits the reaction [[[lead chloride co-treated with the compound co-treated with Mercuric Chloride co-treated with sodium arsenite] affects glutathione metabolic process] which results in decreased abundance of Glutathione], in Cerebral Cortex (PMID 36646412)
- [zinc chloride co-treated with Sodium Selenite] inhibits the reaction [[[lead chloride co-treated with the compound co-treated with Mercuric Chloride co-treated with sodium arsenite] affects glutathione metabolic process] which results in decreased abundance of Glutathione], in Cerebellum (PMID 36646412)
- Acetylcysteine inhibits the reaction [[the compound results in increased abundance of Cadmium] which results in decreased glutathione peroxidase activity], in PC12 Cells (PMID 34767868)
- agomelatine inhibits the reaction [[the compound results in increased abundance of Cadmium] which results in decreased glutathione peroxidase activity], in Lung (PMID 37819390)
- Ascorbic Acid inhibits the reaction [the compound results in decreased glutathione peroxidase activity], in Liver (PMID 38284084)
- Betaine inhibits the reaction [the compound results in decreased glutathione peroxidase activity], in Kidney (PMID 24632105)
- the compound results in decreased glutathione peroxidase activity, in Liver (PMID 23961183, 25265456, 38284084)
- the compound results in decreased glutathione peroxidase activity, in Brain (PMID 30973085)
- the compound results in decreased glutathione peroxidase activity, in Kidney (PMID 24632105, 25265456)
- the compound results in decreased glutathione peroxidase activity, in Testis (PMID 22356231)
- the compound results in decreased glutathione peroxidase activity, in Serum (PMID 24954678)
- the compound results in decreased glutathione peroxidase activity, in Blood (PMID 24168039)
- the compound results in decreased glutathione peroxidase activity, in Spermatozoa (PMID 22356231)
- the compound results in decreased glutathione peroxidase activity, in Cerebral Cortex (PMID 32392679)
- [the compound results in increased abundance of Cadmium] which results in decreased glutathione peroxidase activity, in Serum (PMID 31390532)
- [the compound results in increased abundance of Cadmium] which results in decreased glutathione peroxidase activity, in Liver (PMID 31639282)
- [the compound results in increased abundance of Cadmium] which results in decreased glutathione peroxidase activity, in PC12 Cells (PMID 34767868)
- [the compound results in increased abundance of Cadmium] which results in decreased glutathione peroxidase activity, in Cerebral Cortex (PMID 35489423)
- [the compound results in increased abundance of Cadmium] which results in decreased glutathione peroxidase activity, in Hippocampus (PMID 35489423)
- [the compound results in increased abundance of Cadmium] which results in decreased glutathione peroxidase activity, in Kidney (PMID 30696534, 35384154)
- [the compound results in increased abundance of Cadmium] which results in decreased glutathione peroxidase activity, in Erythrocytes, Membranes (PMID 26089033)
- [the compound results in increased abundance of Cadmium] which results in decreased glutathione peroxidase activity, in Testis (PMID 38841432)
- [the compound results in increased abundance of Cadmium] which results in decreased glutathione peroxidase activity, in Lung (PMID 37819390)
- Chlorogenic Acid inhibits the reaction [[the compound results in increased abundance of Cadmium] which results in decreased glutathione peroxidase activity], in Serum (PMID 31390532)
- Curcumin inhibits the reaction [[the compound results in increased abundance of Cadmium] which results in decreased glutathione peroxidase activity], in Testis (PMID 38841432)
- Fatty Acids, Omega-3 inhibits the reaction [[[nickel chloride results in increased abundance of Nickel] co-treated with [the compound results in increased abundance of Cadmium]] results in decreased glutathione peroxidase activity], in Liver (PMID 31639282)
- galangin inhibits the reaction [[the compound results in increased abundance of Cadmium] which results in decreased glutathione peroxidase activity], in Kidney (PMID 35384154)
- gamma-glutamylcysteine inhibits the reaction [[the compound results in increased abundance of Cadmium] which results in decreased glutathione peroxidase activity], in PC12 Cells (PMID 34767868)
- Grape Seed Proanthocyanidins inhibits the reaction [[the compound results in increased abundance of Cadmium] which results in decreased glutathione peroxidase activity], in Erythrocytes, Membranes (PMID 26089033)
- kolaviron inhibits the reaction [the compound results in decreased glutathione peroxidase activity], in Spermatozoa (PMID 22356231)
- kolaviron inhibits the reaction [the compound results in decreased glutathione peroxidase activity], in Testis (PMID 22356231)
- [lead acetate co-treated with the compound] results in decreased glutathione peroxidase activity, in Liver (PMID 24184865)
- [lead acetate co-treated with the compound] results in decreased glutathione peroxidase activity, in Kidney (PMID 24184865)
- Metformin inhibits the reaction [the compound results in decreased glutathione peroxidase activity], in Liver (PMID 38284084)
- [[nickel chloride results in increased abundance of Nickel] co-treated with [the compound results in increased abundance of Cadmium]] results in decreased glutathione peroxidase activity, in Liver (PMID 31639282)
- Plant Extracts inhibits the reaction [the compound results in decreased glutathione peroxidase activity], in Liver (PMID 23961183, 25265456)
- Plant Extracts inhibits the reaction [the compound results in decreased glutathione peroxidase activity], in Kidney (PMID 25265456)
- protocatechuic acid inhibits the reaction [the compound results in decreased glutathione peroxidase activity], in Cerebral Cortex (PMID 32392679)
- Quercetin inhibits the reaction [the compound results in decreased glutathione peroxidase activity], in Testis (PMID 22356231)
- Quercetin inhibits the reaction [the compound results in decreased glutathione peroxidase activity], in Spermatozoa (PMID 22356231)
- Rutin inhibits the reaction [the compound results in decreased glutathione peroxidase activity], in Brain (PMID 30973085)
- Sodium Selenite inhibits the reaction [the compound results in decreased glutathione peroxidase activity], in Serum (PMID 24954678)
- taxifolin inhibits the reaction [the compound results in decreased glutathione peroxidase activity], in Liver (PMID 38284084)
- agomelatine inhibits the reaction [[the compound results in increased abundance of Cadmium] which results in decreased glutathione transferase activity], in Lung (PMID 37819390)
- the compound results in decreased glutathione transferase activity, in Liver (PMID 23961183)
- the compound results in decreased glutathione transferase activity, in Genitalia, Male, Epididymis, Adipose Tissue (PMID 39701214)
- [the compound results in increased abundance of Cadmium] which results in decreased glutathione transferase activity, in Liver (PMID 31639282)
- [the compound results in increased abundance of Cadmium] which results in decreased glutathione transferase activity, in Kidney (PMID 31639282)
- [the compound results in increased abundance of Cadmium] which results in decreased glutathione transferase activity, in Erythrocytes, Membranes (PMID 26089033)
- [the compound results in increased abundance of Cadmium] which results in decreased glutathione transferase activity, in Lung (PMID 37819390)
- the compound results in increased glutathione transferase activity, in Spermatozoa (PMID 22356231)
- the compound results in increased glutathione transferase activity, in Testis (PMID 22356231)
- Fatty Acids, Omega-3 inhibits the reaction [[[nickel chloride results in increased abundance of Nickel] co-treated with [the compound results in increased abundance of Cadmium]] results in decreased glutathione transferase activity], in Liver (PMID 31639282)
- Fatty Acids, Omega-3 inhibits the reaction [[[nickel chloride results in increased abundance of Nickel] co-treated with [the compound results in increased abundance of Cadmium]] results in decreased glutathione transferase activity], in Kidney (PMID 31639282)
- Grape Seed Proanthocyanidins inhibits the reaction [[the compound results in increased abundance of Cadmium] which results in decreased glutathione transferase activity], in Erythrocytes, Membranes (PMID 26089033)
- kolaviron inhibits the reaction [the compound results in increased glutathione transferase activity], in Testis (PMID 22356231)
- kolaviron inhibits the reaction [the compound results in increased glutathione transferase activity], in Spermatozoa (PMID 22356231)
- [[nickel chloride results in increased abundance of Nickel] co-treated with [the compound results in increased abundance of Cadmium]] results in decreased glutathione transferase activity, in Liver (PMID 31639282)
- [[nickel chloride results in increased abundance of Nickel] co-treated with [the compound results in increased abundance of Cadmium]] results in decreased glutathione transferase activity, in Kidney (PMID 31639282)
- Plant Extracts inhibits the reaction [the compound results in decreased glutathione transferase activity], in Liver (PMID 23961183)
- Quercetin inhibits the reaction [the compound results in increased glutathione transferase activity], in Spermatozoa (PMID 22356231)
- Quercetin inhibits the reaction [the compound results in increased glutathione transferase activity], in Testis (PMID 22356231)
- the compound affects glycerophospholipid metabolic process, in Serum, Urine (PMID 37451531)
- [the compound results in decreased gonadotropin-releasing hormone binding] which results in decreased abundance of Gonadotropin-Releasing Hormone, in Testis (PMID 37972751)
- [the compound results in increased abundance of Cadmium] which results in increased granuloma formation, in Adipose Tissue, White (PMID 38712533)
- [the compound results in increased abundance of Cadmium] which results in increased granuloma formation, in Liver (PMID 38712533)
- Ascorbic Acid inhibits the reaction [the compound results in increased hexokinase activity], in Blood, Serum (PMID 38284084)
- the compound results in increased hexokinase activity, in Blood, Serum (PMID 38284084)
- Metformin inhibits the reaction [the compound results in increased hexokinase activity], in Blood, Serum (PMID 38284084)
- taxifolin inhibits the reaction [the compound results in increased hexokinase activity], in Blood, Serum (PMID 38284084)
- the compound results in increased hydrogen peroxide biosynthetic process, in Testis (PMID 22356231)
- the compound results in increased hydrogen peroxide biosynthetic process, in Spermatozoa (PMID 22356231)
- kolaviron inhibits the reaction [the compound results in increased hydrogen peroxide biosynthetic process], in Testis (PMID 22356231)
- kolaviron inhibits the reaction [the compound results in increased hydrogen peroxide biosynthetic process], in Spermatozoa (PMID 22356231)
- Quercetin inhibits the reaction [the compound results in increased hydrogen peroxide biosynthetic process], in Testis (PMID 22356231)
- Quercetin inhibits the reaction [the compound results in increased hydrogen peroxide biosynthetic process], in Spermatozoa (PMID 22356231)
- [the compound results in increased abundance of Cadmium] which affects hydrogen peroxide metabolic process, in Erythrocytes (PMID 26089033)
- [[the compound results in increased abundance of Cadmium] which affects hydrogen peroxide metabolic process] which results in increased abundance of Hydrogen Peroxide, in Erythrocytes (PMID 26089033)
- Grape Seed Proanthocyanidins inhibits the reaction [[[the compound results in increased abundance of Cadmium] which affects hydrogen peroxide metabolic process] which results in increased abundance of Hydrogen Peroxide], in Erythrocytes (PMID 26089033)
- the compound results in increased hypermethylation of CpG island, in Testis (PMID 37972751)
- [the compound results in increased abundance of Cadmium] which results in increased indoleamine 2,3-dioxygenase activity, in Cerebral Cortex (PMID 35489423)
- [the compound results in increased abundance of Cadmium] which results in increased indoleamine 2,3-dioxygenase activity, in Hippocampus (PMID 35489423)
- [the compound results in increased abundance of Cadmium] which results in increased inflammatory response, in Intestines (PMID 31390532)
- Chlorogenic Acid inhibits the reaction [[the compound results in increased abundance of Cadmium] which results in increased inflammatory response], in Intestines (PMID 31390532)
- [the compound results in increased abundance of Cadmium] which affects iron ion homeostasis, in PC12 Cells (PMID 34558789)
- [[the compound results in increased abundance of Cadmium] which affects iron ion homeostasis] which results in increased abundance of Iron, in PC12 Cells (PMID 34558789)
- MIR34A mRNA affects the reaction [[[the compound results in increased abundance of Cadmium] which affects iron ion homeostasis] which results in increased abundance of Iron], in PC12 Cells (PMID 34558789)
- acetovanillone inhibits the reaction [the compound results in increased lactate dehydrogenase activity], in Blood, Serum (PMID 37002251)
- acetovanillone promotes the reaction [Carvedilol inhibits the reaction [the compound results in increased lactate dehydrogenase activity]], in Blood, Serum (PMID 37002251)
- [the compound results in increased abundance of Cadmium] which results in increased lactate dehydrogenase activity, in Serum (PMID 31639282)
- [the compound results in increased abundance of Cadmium] which results in increased lactate dehydrogenase activity, in Plasma (PMID 26089033)
- the compound results in increased lactate dehydrogenase activity, in Serum (PMID 23961183)
- the compound results in increased lactate dehydrogenase activity, in Urine (PMID 24200859)
- the compound results in increased lactate dehydrogenase activity, in Plasma (PMID 25022247)
- the compound results in increased lactate dehydrogenase activity, in Blood, Serum (PMID 37002251)
- Carvedilol inhibits the reaction [the compound results in increased lactate dehydrogenase activity], in Blood, Serum (PMID 37002251)
- Carvedilol promotes the reaction [acetovanillone inhibits the reaction [the compound results in increased lactate dehydrogenase activity]], in Blood, Serum (PMID 37002251)
- Fatty Acids, Omega-3 inhibits the reaction [[[nickel chloride results in increased abundance of Nickel] co-treated with [the compound results in increased abundance of Cadmium]] results in increased lactate dehydrogenase activity], in Serum (PMID 31639282)
- [[nickel chloride results in increased abundance of Nickel] co-treated with [the compound results in increased abundance of Cadmium]] results in increased lactate dehydrogenase activity, in Serum (PMID 31639282)
- Plant Extracts inhibits the reaction [the compound results in increased lactate dehydrogenase activity], in Serum (PMID 23961183)
- Plant Extracts inhibits the reaction [the compound results in increased lactate dehydrogenase activity], in Plasma (PMID 25022247)
- tetramethylpyrazine inhibits the reaction [the compound results in increased lactate dehydrogenase activity], in Urine (PMID 24200859)
- the compound results in decreased L-ascorbic acid biosynthetic process, in Kidney (PMID 21284339)
- Quercetin inhibits the reaction [the compound results in decreased L-ascorbic acid biosynthetic process], in Kidney (PMID 21284339)
- [Vitamin E co-treated with Ascorbic Acid co-treated with Quercetin] inhibits the reaction [the compound results in decreased L-ascorbic acid biosynthetic process], in Kidney (PMID 21284339)
- [the compound results in increased abundance of Cadmium] which affects L-ascorbic acid metabolic process, in Plasma (PMID 26089033)
- [the compound results in increased abundance of Cadmium] which affects L-ascorbic acid metabolic process, in Erythrocytes, Membranes (PMID 26089033)
- [[the compound results in increased abundance of Cadmium] which affects L-ascorbic acid metabolic process] which results in decreased abundance of Ascorbic Acid, in Plasma (PMID 26089033)
- [[the compound results in increased abundance of Cadmium] which affects L-ascorbic acid metabolic process] which results in decreased abundance of Ascorbic Acid, in Erythrocytes, Membranes (PMID 26089033)
- Grape Seed Proanthocyanidins inhibits the reaction [[[the compound results in increased abundance of Cadmium] which affects L-ascorbic acid metabolic process] which results in decreased abundance of Ascorbic Acid], in Plasma (PMID 26089033)
- Grape Seed Proanthocyanidins inhibits the reaction [[[the compound results in increased abundance of Cadmium] which affects L-ascorbic acid metabolic process] which results in decreased abundance of Ascorbic Acid], in Erythrocytes, Membranes (PMID 26089033)
- acetovanillone inhibits the reaction [the compound results in increased L-aspartate:2-oxoglutarate aminotransferase activity], in Blood, Serum (PMID 37002251)
- acetovanillone promotes the reaction [Carvedilol inhibits the reaction [the compound results in increased L-aspartate:2-oxoglutarate aminotransferase activity]], in Blood, Serum (PMID 37002251)
- the compound inhibits the reaction [acetovanillone results in increased L-aspartate:2-oxoglutarate aminotransferase activity], in Blood, Serum (PMID 37002251)
- [the compound results in increased abundance of Cadmium] which results in increased L-aspartate:2-oxoglutarate aminotransferase activity, in Serum (PMID 31390532, 36718047)
- [the compound results in increased abundance of Cadmium] which results in increased L-aspartate:2-oxoglutarate aminotransferase activity, in Plasma (PMID 26089033)
- the compound results in increased L-aspartate:2-oxoglutarate aminotransferase activity, in Testis (PMID 22356231)
- the compound results in increased L-aspartate:2-oxoglutarate aminotransferase activity, in Serum (PMID 29421648)
- the compound results in increased L-aspartate:2-oxoglutarate aminotransferase activity, in Blood, Serum (PMID 37002251)
- Carvedilol inhibits the reaction [the compound results in increased L-aspartate:2-oxoglutarate aminotransferase activity], in Blood, Serum (PMID 37002251)
- Chlorogenic Acid inhibits the reaction [[the compound results in increased abundance of Cadmium] which results in increased L-aspartate:2-oxoglutarate aminotransferase activity], in Serum (PMID 31390532)
- Curcumin inhibits the reaction [the compound results in increased L-aspartate:2-oxoglutarate aminotransferase activity], in Serum (PMID 29421648)
- dendropanoxide inhibits the reaction [[the compound results in increased abundance of Cadmium] which results in increased L-aspartate:2-oxoglutarate aminotransferase activity], in Serum (PMID 36718047)
- Grape Seed Proanthocyanidins inhibits the reaction [[the compound results in increased abundance of Cadmium] which results in increased L-aspartate:2-oxoglutarate aminotransferase activity], in Plasma (PMID 26089033)
- kolaviron inhibits the reaction [the compound results in increased L-aspartate:2-oxoglutarate aminotransferase activity], in Testis (PMID 22356231)
- Quercetin inhibits the reaction [the compound results in increased L-aspartate:2-oxoglutarate aminotransferase activity], in Testis (PMID 22356231)
- Silymarin inhibits the reaction [[the compound results in increased abundance of Cadmium] which results in increased L-aspartate:2-oxoglutarate aminotransferase activity], in Serum (PMID 36718047)
- acetovanillone inhibits the reaction [the compound results in decreased leukocyte homeostasis], in Blood (PMID 37002251)
- the compound results in decreased leukocyte homeostasis, in Blood (PMID 37002251)
- Carvedilol inhibits the reaction [the compound results in decreased leukocyte homeostasis], in Blood (PMID 37002251)
- [the compound results in increased abundance of Cadmium] which results in increased leukocyte migration involved in inflammatory response, in Liver (PMID 36718047, 38712533)
- [the compound results in increased abundance of Cadmium] which results in increased leukocyte migration involved in inflammatory response, in Islets of Langerhans (PMID 38712533)
- [the compound results in increased abundance of Cadmium] which results in increased leukocyte migration involved in inflammatory response, in Ovary (PMID 33280922)
- [the compound results in increased abundance of Cadmium] which results in increased leukocyte migration involved in inflammatory response, in Lung, Mucous Membrane (PMID 37819390)
- the compound results in increased leukocyte migration involved in inflammatory response, in Cerebral Cortex (PMID 32392679)
- dendropanoxide inhibits the reaction [[the compound results in increased abundance of Cadmium] which results in increased leukocyte migration involved in inflammatory response], in Liver (PMID 36718047)
- Silymarin inhibits the reaction [[the compound results in increased abundance of Cadmium] which results in increased leukocyte migration involved in inflammatory response], in Liver (PMID 36718047)
- the compound results in decreased Leydig cell proliferation, in Testis (PMID 37972751)
- [the compound results in increased abundance of Cadmium] which results in decreased Leydig cell proliferation, in Testis, Leydig Cells (PMID 35121256)
- Acetylcysteine inhibits the reaction [the compound results in increased lipid catabolic process], in Pancreas, Epithelial Cells, Cell Line (PMID 23405080)
- Betaine inhibits the reaction [the compound results in increased lipid catabolic process], in Kidney (PMID 24632105)
- brusatol inhibits the reaction [[[the compound results in increased abundance of Cadmium] which affects lipid catabolic process] which results in increased abundance of Dizocilpine Maleate], in Serum (PMID 34695510)
- the compound results in decreased lipid catabolic process, in Kidney (PMID 29702088)
- [the compound results in increased abundance of Cadmium] which affects lipid catabolic process, in Liver (PMID 31639282)
- [the compound results in increased abundance of Cadmium] which affects lipid catabolic process, in Kidney (PMID 31639282)
- [the compound results in increased abundance of Cadmium] which affects lipid catabolic process, in Hippocampus (PMID 35489423)
- [the compound results in increased abundance of Cadmium] which affects lipid catabolic process, in Kidney, Epithelial Cells, Cell Line, Intracellular Space (PMID 34695510)
- [the compound results in increased abundance of Cadmium] which affects lipid catabolic process, in Serum (PMID 34695510)
- [the compound results in increased abundance of Cadmium] which affects lipid catabolic process, in Cerebral Cortex (PMID 35489423)
- [[the compound results in increased abundance of Cadmium] which affects lipid catabolic process] which results in increased abundance of Dizocilpine Maleate, in Serum (PMID 34695510)
- [[the compound results in increased abundance of Cadmium] which affects lipid catabolic process] which results in increased abundance of Malondialdehyde, in Liver (PMID 31639282)
- [[the compound results in increased abundance of Cadmium] which affects lipid catabolic process] which results in increased abundance of Malondialdehyde, in Kidney (PMID 31639282)
- [[the compound results in increased abundance of Cadmium] which affects lipid catabolic process] which results in increased abundance of Malondialdehyde, in Hippocampus (PMID 35489423)
- [[the compound results in increased abundance of Cadmium] which affects lipid catabolic process] which results in increased abundance of Malondialdehyde, in Kidney, Epithelial Cells, Cell Line, Intracellular Space (PMID 34695510)
- [[the compound results in increased abundance of Cadmium] which affects lipid catabolic process] which results in increased abundance of Malondialdehyde, in Cerebral Cortex (PMID 35489423)
- [the compound results in increased abundance of Cadmium] which results in increased lipid catabolic process, in Serum (PMID 31390532)
- [the compound results in increased abundance of Cadmium] which results in increased lipid catabolic process, in Kidney (PMID 35384154)
- [[the compound results in increased abundance of Cadmium] which results in increased lipid catabolic process] which results in increased abundance of Lipid Peroxides, in Kidney (PMID 35384154)
- [[the compound results in increased abundance of Cadmium] which results in increased lipid catabolic process] which results in increased abundance of Malondialdehyde, in Serum (PMID 31390532)
- [[the compound results in increased abundance of Cadmium] which results in increased lipid catabolic process] which results in increased abundance of Malondialdehyde, in Kidney (PMID 35384154)
- the compound results in increased lipid catabolic process, in Pituitary Gland (PMID 23085516)
- the compound results in increased lipid catabolic process, in Liver (PMID 23961183, 25022247, 25993096)
- the compound results in increased lipid catabolic process, in Kidney (PMID 21284339, 24632105)
- the compound results in increased lipid catabolic process, in Pancreas, Epithelial Cells, Cell Line (PMID 23405080)

Compound: Cadmium Chloride (MeSH D019256)
